MNXR198830: (2E,6E)-farnesyl-diphosphate:isopentenyl-diphosphate cistransferase (adding 8 isopentenyl units)

Reaction: 8 diphosphate (MNXM11) + di-trans,poly-cis-Undecaprenyl diphosphate (MNXM1364682) = (2E,6E)-farnesyl diphosphate (MNXM1363833) + 3 H(+) (MNXM1) + 8 isopentenyl diphosphate (MNXM83)
Mass and charge balanced.
Compounds:
- diphosphate (MNXM11; chebi:33019), HO7P2, charge -3, SMILES [H]OP(=O)([O-])OP(=O)([O-])[O-]
- di-trans,poly-cis-Undecaprenyl diphosphate (MNXM1364682; keggC:C04574), C55H92O7P2, charge 0, SMILES CC(C)=CCC/C(C)=C/CC/C(C)=C/CC/C(C)=C\CC/C(C)=C\CC/C(C)=C\CC/C(C)=C\CC/C(C)=C\CC/C(C)=C\CC/C(C)=C\CC/C(C)=C\COP(=O)(O)OP(=O)(O)O
- (2E,6E)-farnesyl diphosphate (MNXM1363833; chebi:175763), C15H25O7P2, charge -3, SMILES CC(C)=CCC/C(C)=C/CC/C(C)=C/COP(=O)([O-])OP(=O)([O-])[O-]
- H(+) (MNXM1; mnx:PROTON), H, charge 1, SMILES [H+]
- isopentenyl diphosphate (MNXM83; chebi:128769), C5H9O7P2, charge -3, SMILES C=C(C)CCOP(=O)([O-])OP(=O)([O-])[O-]
EC numbers: 2.5.1.31 (ditrans,polycis-undecaprenyl-diphosphate synthase [(2E,6E)-farnesyl-diphosphate specific])

The same reaction in each source database:
- KEGG R06447 ((2E,6E)-farnesyl-diphosphate:isopentenyl-diphosphate cistransferase (adding 8 isopentenyl units)): trans,trans-Farnesyl diphosphate + 8 Isopentenyl diphosphate <=> di-trans,poly-cis-Undecaprenyl diphosphate + 8 Diphosphate
